MNXR162230: Phospholipase D (14:0/18:2(9Z,12Z)) (phosphatidylethanolamine)

Reaction: 1-tetradecanoyl-2-9,12-octadecadienoyl-sn-glycerol-3-phosphate (MNXM1093518) + ethanolamine (MNXM218) = Phosphatidylethanolamine(14:0/18:2(9Z,12Z)) (MNXM1093839) + H2O (WATER)
Not balanced or not checked.
Compounds:
- 1-tetradecanoyl-2-9,12-octadecadienoyl-sn-glycerol-3-phosphate (MNXM1093518; biggM:pa140182n6)
- ethanolamine (MNXM218; chebi:57603), C2H8NO, charge 1, SMILES [NH3+]CCO
- Phosphatidylethanolamine(14:0/18:2(9Z,12Z)) (MNXM1093839; biggM:pe140182n6)
- H2O (WATER; mnx:WATER), H2O, charge 0, SMILES [H]O[H]

The same reaction in each source database:
- BiGG PLDPE_MYRS_LNA_c (Phospholipase D (14:0/18:2(9Z,12Z)) (phosphatidylethanolamine)): Ethanolamine + H+ + 1-tetradecanoyl-2-9,12-octadecadienoyl-sn-glycerol-3-phosphate = H2O H2O + Phosphatidylethanolamine(14:0/18:2(9Z,12Z))
